Organism: Homo sapiens
Assembly: Heterodimer

Components:
- HLF (Transcription factor HLF, UniProt Q16534), 1 copy
- BATF3 (Basic leucine zipper transcriptional factor ATF-like 3, UniProt Q9NR55), 1 copy

Evidence: physical interaction evidence used in manual assertion (ECO:0000353); intact:EBI-26589574
References: PMID 28186491, PMID 23661758

Complex: bZIP transcription factor complex, BATF3-HLF
Complex Portal accession: CPX-7107
Also called: BATF3-HLF transcription factor complex

Transcription factor complex which binds to a specific DNA consensus sequence to regulate transcription. The DNA recognition sequence depends on the composition of the bZIP dimer with the complex either binding to the preferred region of one of the partners or to a novel bZIP cognate site.

Properties: Dimerization is mediated by the basic leucine-zipper (bZIP) 60-80 amino acid domain, consisting of a highly conserved DNA binding basic region and a more diversified leucine zipper dimerization region. The latter domain adopts an alpha helical structure where leucine, or leucine-like, side chains line up on the same side of the helix and interact with the alpha helix of the leucine zipper of the other family member to enable dimer formation. DNA binding specificity appears to be linked to low-affinity binding sites which guide transcription factors to their cognate target sites.

Gene Ontology: DNA-binding transcription factor activity, RNA polymerase II-specific (GO:0000981); RNA polymerase II transcription regulator complex (GO:0090575); regulation of transcription by RNA polymerase II (GO:0006357); nucleus (GO:0005634); RNA polymerase II transcription regulatory region sequence-specific DNA binding (GO:0000977)